Relations of Homo sapiens MTRR in Comparative Toxicogenomics Database, through Pathway Commons
Pathway Commons computed the links between genes from records about chemicals. Many just mean that two genes share a chemical or a treatment in the cited papers.

MTRR controls consumption of Arsenic [PMID 18682255].
MTRR has its state changed by AQP7 [PMID 11972053, 32406909]; AQP9 [PMID 11972053, 19341753, 32406909]; AS3MT [PMID 28537708, 32406909]; CTSL [PMID 23968587, 32406909]; GSTO1 [PMID 16930657, 32406909]; PNP [PMID 12928150, 19248796, 32406909]; SLCO1B1 [PMID 16479312, 32406909].
MTRR is affected by 17beta-estradiol [PMID 31614463]; CGP 52608 [PMID 28238834]; aflatoxin B1 [PMID 27153756]; aldehyde [PMID 25014914]; arsenite(3-) [PMID 32406909]; butanal [PMID 26079696]; caffeine [PMID 35688186]; cyclosporin A [PMID 25562108]; doxorubicin [PMID 29803840]; folic acid [PMID 17311948]; hydrogen peroxide [PMID 20044591]; ivermectin [PMID 32959892]; nickel atom [PMID 25583101]; paracetamol [PMID 25704631]; pentanal [PMID 26079696]; potassium chromate [PMID 22714537]; silicon dioxide [PMID 25351596]; sunitinib [PMID 31533062]; valproic acid [PMID 17292431, 25979313].
MTRR is in a complex with G3BP1; RORA.